Increased, DNA Damage-Repair leads to Apoptosis
Key event relationship 1366, AOP-Wiki
Upstream event: Increased, DNA Damage-Repair
Downstream event: Apoptosis

Part of:
- NADPH oxidase and P38 MAPK activation leading to reproductive failure in Caenorhabditis elegans (AOP 207)